Saccharomyces cerevisiae S288C: enzymatic reactions outside pathways, EC 2.7

Source: YeastCyc

Reactions:
- phosphoenolpyruvate + dGDP + H+ => pyruvate + dGTP (EC 2.7.1.40; RXN-14207)
   enzyme: pyruvate kinase, encoded by PYK2 (YOR347C), CDC19 (YAL038W)
- phosphoenolpyruvate + dADP + H+ => pyruvate + dATP (EC 2.7.1.40; RXN-14192)
   enzyme: pyruvate kinase, encoded by PYK2 (YOR347C), CDC19 (YAL038W)
- phosphoenolpyruvate + GDP + H+ => pyruvate + GTP (EC 2.7.1.40; RXN-14117)
   enzyme: pyruvate kinase, encoded by PYK2 (YOR347C), CDC19 (YAL038W)
- GTP + AMP <=> GDP + ADP (EC 2.7.4.4; RXN-14074)
   enzyme: nucleoside-phosphate kinase, encoded by ADK2 (YER170W)
- a [protein]-(L-serine/L-threonine) + ATP => an O-(5'-adenylyl)-L-serine/L-threonine-[protein] + diphosphate (EC 2.7.7.108; RXN0-7371)
   enzyme: [protein]-L-serine/L-threonine AMPylase, encoded by FMP40 (YPL222W); evidence: experimental, PMID 30270044
- a [protein]-L-serine + ATP => a [protein]-O-(5'-adenylyl)-L-serine + diphosphate (EC 2.7.7.108; RXN-23254)
   enzyme: [protein]-L-serine AMPylase, encoded by FMP40 (YPL222W); evidence: experimental, PMID 30270044
- a [protein]-L-tyrosine + ATP => a [protein]-O-(5'-adenylyl)-L-tyrosine + diphosphate (EC 2.7.7.108; RXN-22442)
   enzyme: [protein]-L-tyrosine AMPylase, encoded by FMP40 (YPL222W); evidence: experimental, PMID 30270044
- an apo-[LYS2 L-2-aminoadipyl-carrier-protein] + coenzyme A => adenosine 3',5'-bisphosphate + a holo-[LYS2 L-2-aminoadipyl-carrier-protein] + H+ (EC 2.7.8.7; RXN-16759)
   enzyme: holo-[LYS2 peptidyl-carrier-protein] synthase, encoded by LYS5 (YGL154C); evidence: experimental, PMID 10320345
- ATP + a [mitogen-activated protein kinase]-L-tyrosine <=> a [mitogen-activated protein kinase] L-tyrosine phosphate + ADP + H+ (EC 2.7.12.2; RXN-16317)
   enzyme: mitogen-activated protein kinase kinase, encoded by STE7 (YDL159W), MKK1 (YOR231W), PBS2 (YJL128C)
   enzyme: putative mitogen-activated protein kinase kinase, encoded by MKK2 (YPL140C)
- ATP + [a DNA-directed RNA-polymerase] => ADP + phospho-[DNA-directed RNA-polymerase] (EC 2.7.11.23; RNA-POLYMERASE-SUBUNIT-KINASE-RXN)
   enzyme: Suppressor of SNf1, gene not recorded (protein CPX-1853)
   enzyme: Suppressor of Gpa1Val50 mutation, gene not recorded (protein CPX-1685)
   enzyme: Carboxy-Terminal domain Kinase, gene not recorded (protein CPX-1710)
- ATP + a [protein]-(L-serine/L-threonine) => ADP + a [protein] (L-serine/L-threonine) phosphate + H+ (EC 2.7.11, 2.7.11.11, 2.7.12.1, 2.7.11.12, 2.7.11.17, 2.7.11.1, 2.7.11.13, 2.7.11.22, 2.7.11.21, 2.7.11.34, 2.7.11.31; PROTEIN-KINASE-RXN)
   enzyme: serine/threonine protein kinase, encoded by YCK2 (YNL154C), TOR1 (YJR066W), FMP48 (YGR052W), COQ8 (YGL119W), PKP2 (YGL059W), MPS1 (YDL028C), RAD53 (YPL153C), MCK1 (YNL307C), TDA1 (YMR291W), SKY1 (YMR216C), RIM11 (YMR139W), YPK2 (YMR104C), CDC5 (YMR001C), KIN2 (YLR096W), KDX1 (YKL161C), HSL1 (YKL101W), YAK1 (YJL141C), PKP1 (YIL042C), YCK1 (YHR135C), SKS1 (YPL026C), FRK1 (YPL141C), YPL150W, HRR25 (YPL204W), ENV7 (YPL236C), ISR1 (YPR106W), DBF20 (YPR111W), PSK2 (YOL045W), PKH2 (YOL100W), SKM1 (YOL113W), YGK3 (YOL128C), RIO1 (YOR119C), KIN4 (YOR233W), HRK1 (YOR267C), MEK1 (YOR351C), ARK1 (YNL020C), NPR1 (YNL183C), RIO2 (YNL207W), FPK1 (YNR047W), RCK2 (YLR248W), ELM1 (YKL048C), PRR1 (YKL116C), YPK1 (YKL126W), KKQ8 (YKL168C), NNK1 (YKL171W), PTK1 (YKL198C), TOR2 (YKL203C), IKS1 (YJL057C), IME2 (YJL106W), HAL5 (YJL165C), PTK2 (YJR059W), PRK1 (YIL095W), KIC1 (YHR102W), SCH9 (YHR205W), ALK1 (YGL021W), RCK1 (YGL158W), TOS3 (YGL179C), RIM15 (YFL033C), CAK1 (YFL029C), SAK1 (YER129W), RTK1 (YDL025C), MRK1 (YDL079C), DUN1 (YDL101C), PRR2 (YDL214C), KIN1 (YDR122W), VHS1 (YDR247W), GCN2 (YDR283C), PKH3 (YDR466W), PKH1 (YDR490C), GIN4 (YDR507C), SPS1 (YDR523C), KCC4 (YCL024W), SAT4 (YCR008W), KIN82 (YCR091W), ALK2 (YBL009W), AKL1 (YBR059C), CHK1 (YBR274W), PSK1 (YAL017W), KIN3 (YAR018C), CDC15 (YAR019C), YCK3 (YER123W)
   enzyme: serine/threonine protein kinase regulatory subunit, gene not recorded (protein CPX-1676)
   enzyme: calmodulin-dependent protein kinase, encoded by CMK2 (YOL016C), CMK1 (YFR014C)
   enzyme: serine/threonine-protein kinase, encoded by CLA4 (YNL298W), YPK3 (YBR028C)
   enzyme: serine/threonine protein phosphatase, encoded by KSP1 (YHR082C)
   enzyme: DNA-binding serine/threonine protein kinase, encoded by TEL1 (YBL088C)
   enzyme: protein kinase C, encoded by PKC1 (YBL105C)
   enzyme: cyclin-dependent serine/threonine-protein kinase, gene not recorded (protein CPX-1699)
   enzyme: cyclin-dependent kinase, gene not recorded (protein CPX-342)
- a sphingoid base + ATP <=> a sphingoid 1-phosphate + ADP + H+ (EC 2.7.1.91; RXN-11376)
   enzyme: sphinganine kinase, encoded by YSR3 (YKR053C), LCB3 (YJL134W)
- ATP + a [mitogen-activated protein kinase]-L-threonine <=> a [mitogen-activated protein kinase] L-threonine phosphate + ADP + H+ (EC 2.7.12.2; 2.7.12.2-RXN)
   enzyme: Mitogen-activated Kinase Kinase, encoded by MKK2 (YPL140C)
   enzyme: Mitogen-activated protein Kinase-Kinase, encoded by MKK1 (YOR231W)
   enzyme: Polymyxin B Sensitivity, encoded by PBS2 (YJL128C)
   enzyme: STErile, encoded by STE7 (YDL159W)
- ATP + a [MAP kinase kinase]-(L-serine/L-threonine) => ADP + a [MAP kinase kinase] (L-serine/L-threonine) phosphate + H+ (EC 2.7.11.25; 2.7.11.25-RXN)
   enzyme: mitogen-activated protein kinase kinase kinase, encoded by SSK22 (YCR073C), SSK1 (YLR006C), BCK1 (YJL095W)
   enzyme: Suppressor of Sensor Kinase, encoded by SSK2 (YNR031C)
   enzyme: STErile, encoded by STE11 (YLR362W)
   enzyme: mitogen-activated protein kinase kinase kinase kinase, encoded by STE20 (YHL007C)
- ATP + a protein containing an (L-serine/L-threonine)-L-proline motif => ADP + a protein containing a phosphorylated (L-serine/L-threonine)-L-proline motif + H+ (EC 2.7.11.24; 2.7.11.24-RXN)
   enzyme: mitogen-activated protein kinase, encoded by HOG1 (YLR113W)
   enzyme: SMK1, encoded by SMK1 (YPR054W)
   enzyme: mitogen-activated serine/threonine-protein kinase, encoded by SLT2 (YHR030C), FUS3 (YBL016W)
   enzyme: Kinase Suppressor of Sst2 mutations, encoded by KSS1 (YGR040W)
- ATP + a [pyruvate dehydrogenase E1 α subunit]-L-serine => ADP + a [pyruvate dehydrogenase E1 α subunit]-O-phospho-L-serine + H+ (EC 2.7.11.2; 2.7.11.2-RXN)
   enzyme: Protein Kinase of PDH, encoded by PKP1 (YIL042C)
- a 2'-deoxyribonucleoside 5'-triphosphate + a deoxyribonucleic acid => diphosphate + a deoxyribonucleic acid (EC 2.7.7.49; RNA-DIRECTED-DNA-POLYMERASE-RXN)
   enzyme: Ever Shorter Telomeres, gene not recorded (protein CPX-3298)
- D-ribofuranose + ATP => D-ribofuranose 5-phosphate + ADP + H+ (EC 2.7.1.15; RIBOKIN-RXN)
   enzyme: ribokinase, encoded by RBK1 (YCR036W)
- uridine + GTP => H+ + UMP + GDP (EC 2.7.1.48; URKI-RXN)
   enzyme: uridine kinase, encoded by URK1 (YNR012W), DAS2 (YDR020C)
- a tRNA precursor + 2 CTP + ATP => a tRNA containing a 3' CCA end + 3 diphosphate (EC 2.7.7.72; TRNA-CYTIDYLYLTRANSFERASE-RXN)
   enzyme: CCA tRNA nucleotidyltransferase, encoded by CCA1 (YER168C)
- ATP + a ribonucleic acid => diphosphate + a ribonucleic acid (EC 2.7.7.19; POLYNUCLEOTIDE-ADENYLYLTRANSFERASE-RXN)
   enzyme: polynucleotide adenylyltransferase, gene not recorded (protein CPX-1680)
- a 5'-dephospho-[DNA] + ATP <=> a 5'-phospho-[DNA] + ADP + H+ (EC 2.7.1.78; POLYNUCLEOTIDE-5-HYDROXYL-KINASE-RXN)
   enzyme: polynucleotide 5'-hydroxyl-kinase, encoded by GRC3 (YLL035W)
- sulfate + H+ + ADP <=> adenosine 5'-phosphosulfate + phosphate (EC 2.7.7.5; SULFATE-ADENYLYLTRANSFERASE-ADP-RXN)
   enzyme: bifunctional AP-4-A phosphorylase/ADP sulfurylase, encoded by APA2 (YDR530C)
   enzyme: ADP-sulfurylase, encoded by APA1 (YCL050C)
- a D-hexose + ATP => D-hexose 6-phosphate + ADP + H+ (EC 2.7.1.1; HEXOKINASE-RXN)
   enzyme: hexokinase, encoded by HXK2 (YGL253W), HXK1 (YFR053C), YLR446W
- sphingosine + ATP <=> H+ + sphingosine 1-phosphate + ADP (EC 2.7.1.91; RXN3DJ-11417)
   enzyme: sphinganine kinase, encoded by YSR3 (YKR053C), LCB3 (YJL134W)
- dGMP + ATP <=> dGDP + ADP (EC 2.7.4.13, 2.7.4.12; GMKALT-RXN)
   enzyme: dGMP kinase, encoded by GUK1 (YDR454C); cofactors: Mg2+; evidence: experimental, PMID 1334480
- dihydroxyacetone + ATP <=> H+ + glycerone phosphate + ADP (EC 2.7.1.29; GLYCERONE-KINASE-RXN)
   enzyme: dihydroxyacetone kinase, encoded by DAK2 (YFL053W); evidence: experimental, PMID 12401799
   enzyme: dihydroxyacetone kinase, encoded by DAK1 (YML070W); evidence: experimental, PMID 16677304
- a single stranded DNA + n ribonucleoside triphosphate => ssDNA/pppN(pN)n-1 hybrid + n-1 diphosphate (EC 2.7.7.102, 2.7.7.101; RXN0-5021)
   enzyme: DNA primase, gene not recorded
- a nucleoside triphosphate + a ribonucleic acid => diphosphate + a ribonucleic acid (EC 2.7.7.6; DNA-DIRECTED-RNA-POLYMERASE-RXN)
   enzyme: DNA-directed RNA polymerase, gene not recorded
   enzyme: DNA-directed RNA polymerase III, gene not recorded
   enzyme: DNA-directed RNA polymerase II, gene not recorded
   enzyme: mitochondrial DNA-directed RNA polymerase, gene not recorded
- a 2'-deoxyribonucleoside 5'-triphosphate + a deoxyribonucleic acid => diphosphate + a deoxyribonucleic acid (EC 2.7.7.7; DNA-DIRECTED-DNA-POLYMERASE-RXN)
   enzyme: DNA-directed DNA polymerase alpha, gene not recorded
   enzyme: DNA polymerase delta, gene not recorded (protein CPX-2101)
   enzyme: REVersionless, gene not recorded (protein CPX-1091)
   enzyme: DNA polymerase epsilon, gene not recorded
   enzyme: MItochondrial DNA Polymerase, encoded by MIP1 (YOR330C)
   enzyme: DNA Polymerase B (II), gene not recorded (protein CPX-1188)
   enzyme: DNA-directed DNA polymerase, encoded by POL5 (YEL055C), POL4 (YCR014C)
   enzyme: RADiation sensitive, encoded by RAD30 (YDR419W)
- ATP + a 1,2-diacyl-sn-glycerol => H+ + a phosphatidate + ADP (EC 2.7.1.107; DIACYLGLYKIN-RXN)
   enzyme: diacylglycerol kinase, encoded by DGK1 (YOR311C)
- ATP + dAMP <=> ADP + dADP (EC 2.7.4.13, 2.7.4.11; DEOXYADENYLATE-KINASE-RXN)
   enzyme: dAMP kinase, encoded by ADK1 (YDR226W); Km dAMP 400 µM, ATP 100 µM; evidence: experimental, PMID 6031130
- D-ribulose + ATP => H+ + ADP + D-ribulose 5-phosphate (EC 2.7.1.47; D-RIBULOKIN-RXN)
   enzyme: D-ribulokinase, encoded by YDR109C; Km D-ribulose 217 µM; evidence: experimental, PMID 27909055. Note: The enzyme is stereospecific for the D- enantiomer of ribulose [PMID 27909055].
- 2 phosphatidylglycerol <=> a cardiolipin + glycerol (EC 2.7.8.41; CARDIOLIPSYN-RXN)
   enzyme: cardiolipin synthase, encoded by CRD1 (YDL142C)
- H+ + ATP + ADP <=> phosphate + bis(5'-adenosyl) tetraphosphate (EC 2.7.7.53; ATP-ADENYLYLTRANSFERASE-RXN)
   enzyme: 5',5'''-P-1,P-4-tetraphosphate phosphorylase II, encoded by APA2 (YDR530C)
   enzyme: ATP adenylyltransferase, encoded by APA1 (YCL050C); evidence: experimental, PMID 2556364
- a phytosphingosine + ATP => a phytosphingosine 1-phosphate + ADP + H+ (EC 2.7.1.91; RXN-20648)
   enzyme: sphinganine kinase, encoded by YSR3 (YKR053C), LCB3 (YJL134W)
- a 1-acyl-2-arachidonoyl-phosphatidylinositol 4-phosphate + ATP => a 1-acyl-2-arachidonoyl-sn-glycero-3-phospho-D-myo-inositol 4,5-bisphosphate + ADP + H+ (EC 2.7.1.68; RXN-20527)
   enzyme: 1-phosphatidylinositol-4-phosphate 5-kinase, encoded by MSS4 (YDR208W); evidence: computational, PMID 15189570
- a 1-acyl-2-arachidonoyl-phosphatidylinositol + ATP => a 1-acyl-2-arachidonoyl-phosphatidylinositol 4-phosphate + ADP + H+ (EC 2.7.1.67; RXN-20526)
   enzyme: 1-phosphatidylinositol 4-kinase, encoded by PIK1 (YNL267W), STT4 (YLR305C), LSB6 (YJL100W)
- a CDP-1-acyl-2-arachidonoyl-glycerol + myo-inositol => a 1-acyl-2-arachidonoyl-phosphatidylinositol + CMP + H+ (EC 2.7.8.11; RXN-20525)
   enzyme: CDP-diacylglycerol--inositol 3-phosphatidyltransferase, encoded by PIS1 (YPR113W)
- ATP + a [protein]-L-histidine => ADP + a [protein]-N-phospho-L-histidine + H+ (EC 2.7.13.3; 2.7.13.3-RXN)
   enzyme: Synthetic Lethal of N-end rule, encoded by SLN1 (YIL147C)
- ATP + a [protein]-L-tyrosine => ADP + a [protein]-L-tyrosine phosphate + H+ (EC 2.7.10.1, 2.7.10.3, 2.7.12.1, 2.7.10.2; 2.7.10.1-RXN)
   enzyme: tyrosine protein kinase, encoded by MPS1 (YDL028C), RAD53 (YPL153C), MCK1 (YNL307C), SWE1 (YJL187C)
- roseoflavin 5'-phosphate + ATP + H+ => roseoflavin adenine dinucleotide + diphosphate (EC 2.7.7.2; RXN-18511)
   enzyme: FMN adenylyltransferase, encoded by FAD1 (YDL045C)
- roseoflavin + ATP => roseoflavin 5'-phosphate + ADP + H+ (EC 2.7.1.26; RXN-18510)
   enzyme: riboflavin kinase, encoded by FMN1 (YDR236C)
- D-myo-inositol (1,4,5)-trisphosphate + 2 ATP => D-myo-inositol 1,3,4,5,6-pentakisphosphate + 2 ADP + 2 H+ (EC 2.7.1.151; RXN-13197)
   enzyme: ARGRIII inositol polyphosphate multikinase, encoded by ARG82 (YDR173C); evidence: computational, PMID 15189570
- 5'-phospho-ribonucleotide-[tRNAHis] + ATP + GTP + H2O => 5'-phospho-guanosine-ribonucleotide-[tRNAHis] + AMP + 2 diphosphate + H+ (EC 2.7.7.79; RXN-12502)
   enzyme: tRNAHis guanylyltransferase, encoded by THG1 (YGR024C); cofactors: Mg2+; evidence: experimental, PMID 14633974, 1660461
